L-threonine biosynthesis in Salmonella choleraesuis (strain SC-B67)

Class: Amino-acid biosynthesis

Sub-pathway: L-threonine from L-aspartate
Step 4 of 5: Homoserine kinase, gene thrB (SCH_0003), UniProt Q57TQ2, EC 2.7.1.39
  L-homoserine + ATP = O-phospho-L-homoserine + ADP + H(+) [RHEA:13985]
  Location: Cytoplasm
  Function: Catalyzes the ATP-dependent phosphorylation of L-homoserine to L-homoserine phosphate.
  Evidence for the pathway: by sequence model
